Pathway figure: Synthesis of the dual-delivery DOX/IND-Liposome
Paper: Breast Cancer Chemo-immunotherapy through Liposomal Delivery of an Immunogenic Cell Death Stimulus Plus Interference in the IDO-1 Pathway. Jianqin Lu, et al. ACS Nano. 2018 Nov 27;12(11):11041-11061. PMC6262474, F3

Caption: Synthesis of the dual-delivery DOX/IND-Liposome. (A) Schematic to show that the carrier is synthesized by self-assembly of an IND prodrug to form a liposome, which is subsequently loaded with DOX. The synthesis commences by conjugating IND to a single chain phospholipid [1-palmitoyl-2-hydroxy-sn-glycero-3-phosphocholine (PL)] to derive the IND-PL prodrug, as previously described by us. The three-step synthesis process is schematically depicted in Figure S3. The prodrug is mixed with cholesterol and DSPE-PEG2K to form a lipid film for the construction of liposomes. (B) Schematic to outline the liposome synthesis steps. Briefly, the lipid film comprised of IND-PL, cholesterol, and DSPE-PEG2K at a molar ratio of 70:25:5, was hydrated in a (NH4)2SO4 solution, followed by sonication and removal of free (NH4)2SO4. DOX was remotely loaded by using a proton gradient, as shown in the bottom panel. (NH4)2SO4 dissociates into protons, NH3 and SO42–. DOX is a weak basic molecule that is capable of diffusing across the IND-PL lipid bilayer into the liposome, where it is converted to a (DOX-NH3)2SO4 precipitate, incapable of back diffusion across the lipid bilayer. (C) Side-by-side comparison of DOX/IND-Liposome and Dox-NP for drug loading capacity, size, polydispersity, charge, and endotoxin levels (n = 3). (D) CryoEM pictures to show the morphological similarity between Dox-NP and IND-Liposome, including the presence of the drug precipitate.
